Drug group: Tissue plasminogen activator (t-PA)
KEGG drug group DG01664

[Class]
- Blood modifier agent
- DG01950  Antithrombotic agent
- DG01707  Fibrinolytic

[Members]
- D02837  Alteplase (USP/INN); Alteplase (genetical recombination) (JAN)  <JP/US>
- D02947  Anistreplase (USAN/INN)
- D05721  Reteplase (USAN/INN)
- D06070  Tenecteplase (USAN/INN)  <US>
- D05412  Monteplase (INN); Monteplase (genetical recombination) (JAN)  <JP>
- D03695  Desmoteplase (USAN/INN)
- D04665  Lanoteplase (USAN/INN); Lanoteplase (genetical recombination) (JAN)
- D05410  Pamiteplase (INN); Pamiteplase (genetical recombination) (JAN)
- D08256  Nateplase (INN)
- D08609  Tisokinase (JAN)
- D09814  Silteplase (INN); Silteplase (genetical recombination) (JAN)
- D09823  Duteplase (INN); Duteplase (genetical recombination) (JAN)
